A KEGG ortholog group

## Pathways
  cGMP-PKG signaling pathway (map04022)
  cAMP signaling pathway (map04024)
  Cardiac muscle contraction (map04260)
  Adrenergic signaling in cardiomyocytes (map04261)
  Cytoskeleton in muscle cells (map04820)
  Insulin secretion (map04911)
  Thyroid hormone synthesis (map04918)
  Thyroid hormone signaling pathway (map04919)
  Aldosterone synthesis and secretion (map04925)
  Aldosterone-regulated sodium reabsorption (map04960)
  Endocrine and other factor-regulated calcium reabsorption (map04961)
  Proximal tubule bicarbonate reclamation (map04964)
  Salivary secretion (map04970)
  Gastric acid secretion (map04971)
  Pancreatic secretion (map04972)
  Carbohydrate digestion and absorption (map04973)
  Protein digestion and absorption (map04974)
  Bile secretion (map04976)
  Mineral absorption (map04978)

## Diseases
  Charcot-Marie-Tooth disease (H00264)
  Early infantile epileptic encephalopathy (H00606)
  Hemiplegic migraine (H00775)
  Primary dystonia (H00831)
  Alternating hemiplegia of childhood (H00998)
  Hypomagnesemia (H01210)
  Primary aldosteronism (H01603)
  CAPOS syndrome (H02272)

## Functional classification
  KEGG Orthology (KO) > Brite Hierarchies > Protein families: signaling and cellular processes > Exosome
  Enzymes > 7. Translocases > 7.2  Catalysing the translocation of inorganic cations > 7.2.2  Linked to the hydrolysis of a nucleoside triphosphate > 7.2.2.13  Na+/K+-exchanging ATPase
  Exosome > Exosomal proteins > Exosomal proteins of haemopoietic cells  (B-cell, T-cell, DC-cell, reticulocyte, and mast cell)
  Exosome > Exosomal proteins > Exosomal proteins of other body fluids (saliva and urine)
  Exosome > Exosomal proteins > Exosomal proteins of colorectal cancer cells
  Exosome > Exosomal proteins > Exosomal proteins of bladder cancer cells

Name of this ortholog: sodium/potassium-transporting ATPase subunit alpha
KEGG ortholog K01539
Symbol: ATP1A
EC: 7.2.2.13

## Genes in model organisms
  Homo sapiens (human): ATP1A1, ATP1A2, ATP1A3, ATP1A4
  Mus musculus (house mouse): Atp1a1, Atp1a3, Atp1a4, Atp1a2
  Drosophila melanogaster (fruit fly): CG45062, Dmel_CG45760, Atpalpha
  Caenorhabditis elegans (nematode): eat-6, catp-4, catp-2, catp-1
  Rattus norvegicus (rat): Atp1a1, Atp1a2, Atp1a3, Atp1a4
  Danio rerio (zebrafish): atp1a1a.5, atp1a2a, atp1a3a, atp1a3b, atp1a1a.1, atp1a1a.2, atp1a1a.3, atp1a1a.4, atp1a1b

## Cross-references
  COG: COG0474
  GO: 0005391
  TC: 3.A.3.1

## References
  Lebovitz RM et al. Molecular characterization and expression of the (Na+ + K+)-ATPase alpha-subunit in Drosophila melanogaster. EMBO J 8:193-202 (1989) PMID:2540956
  Lingrel JB. Na,K-ATPase: isoform structure, function, and expression. J Bioenerg Biomembr 24:263-70 (1992) PMID:1328175
  Morth JP et al. The structure of the Na+,K+-ATPase and mapping of isoform differences and disease-related mutations. Philos Trans R Soc Lond B Biol Sci 364:217-27 (2009) doi:10.1098/rstb.2008.0201
